Homoserine
Rattus norvegicus, Comparative Toxicogenomics Database, MeSH D006714

Effects on cell and tissue processes:
- [Clay affects amino acid metabolic process] which results in increased abundance of Homoserine, in Liver (PMID 34517062)
- [ershiwuwei shanhu affects amino acid metabolic process] which results in decreased abundance of Homoserine, in Serum (PMID 34517062)
- [ershiwuwei shanhu affects amino acid metabolic process] which results in decreased abundance of Homoserine, in Liver (PMID 34517062)
- [[Polychlorinated Biphenyls results in increased abundance of [Polychlorinated Biphenyls co-treated with Chlorodiphenyl (54% Chlorine)]] which affects amino acid metabolic process] which results in decreased abundance of Homoserine, in Plasma (PMID 34994547)
